Organism: Homo sapiens

Steps, following the curated links (steps without a link are placed after those that make their inputs):

1. RCVRN:Ca2+ binds to and inhibits GRK1
Reaction: RCVRN:Ca2+ [cytosol] + S-farn-GRK1 [photoreceptor disc membrane] → S-farn-GRK1:RCVRN:Ca2+ [photoreceptor disc membrane]
A substantial fraction of rhodopsin kinase (GRK1) is bound to recoverin (RCVRN) in darkness, when internal Ca2+ levels are high. RCVRN is an EF-hand protein (Murakami et al. 1992) that functions as a myristoyl switch. With Ca2+ bound, the myristoyl group is exposed to attach RCVRN to the membrane. When Ca2+ levels drop with light exposure, Ca2+ dissociates from RCVRN and GRK1 is released. Higher levels of free GRK1 accelerate the phosphorylation and shutoff of photoexcited rhodopsin (MII). However, this feedback mechanism proceeds too slowly to impact the single photon response that was responsible for causing the fall in Ca2+. Instead, it operates during light adaptation, where the light-induced fall in Ca2+ primes the rod to release GRK1 to act after subsequent photoisomerizations of rhodopsin. RCVRN also serves as a Ca2+ buffer within the rod outer segment. Although mutations in RCVRN are not known to cause retinal disease, some cancer-associated retinopathies result from an autoimmune attack on RCVRN (Polans et al. 1991).
Where:
  RCVRN:Ca2+ = complex of Ca2+, RCVRN
  S-farn-GRK1: with S-farnesyl-L-cysteine at 560
  S-farn-GRK1:RCVRN:Ca2+ = complex of Ca2+, RCVRN, S-farn-GRK1
References, PMID: 1387789, 1999465

2. GRK1,4,7 phosphorylate MII to p-MII
Reaction: at-retinyl-RHO [photoreceptor disc membrane] + 3 ATP [cytosol] → 3 ADP [cytosol] + p-S334,338,343-at-retinyl-RHO [photoreceptor disc membrane]
Catalysed by: GRK1,4,7 [photoreceptor disc membrane], rhodopsin kinase activity (EC 2.7.11.14)
Inhibitors (-): Ca2+ [cytosol] | S-farn-GRK1:RCVRN:Ca2+ [photoreceptor disc membrane] | p-MII:SAG [photoreceptor disc membrane]
Activated rhodopsin (MII aka R*) must be deactivated to terminate the single photon response. Deactivation begins during the rising phase of the single photon response after MII binds rhodopsin kinase (GRK1), a serine/threonine protein kinase (Khani et al. 1996). GRK1 is activated by MII whereupon it phosphorylates MII at multiple serine and threonine sites on its C terminus. There are six serine and threonine residues that can be phosphorylated. Increasing phosphorylation progressively reduces the rate at which MII can activate transducin but full quenching requires the binding of arrestin (S-antigen or SAG, Yamaki et al. 1988) which binds to and sterically caps MII (Burns & Pugh 2010, Korenbrot 2012). GRK4-alpha (isoform 1) and GRK7 are also able to phosphorylate rhodopsin thereby deactivating it (Premont et al. 1996, Chen et al. 2001, Horner et al. 2005, Osawa et al. 2008).
A substantial fraction of rhodopsin kinase (GRK1) is bound to recoverin (RCVRN) in darkness, when internal Ca2+ levels are high. RCVRN is an EF-hand protein (Murakami et al. 1992) that functions as a myristoyl switch. With Ca2+ bound, the myristoyl group is exposed to attach RCVRN to the membrane. When Ca2+ levels drop with light exposure, Ca2+ dissociates from RCVRN and GRK1 is released. Higher levels of free GRK1 accelerate the phosphorylation and shutoff of photoexcited rhodopsin (MII).
Certain mutations in GRK1 cause Oguchi type 2 disease, a rare, recessive form of congenital stationary night blindness (https://sph.uth.edu/retnet/).
Where:
  at-retinyl-RHO: with N6-retinylidene-L-lysine at 296
  p-S334,338,343-at-retinyl-RHO: with O-phospho-L-serine at 334, O-phospho-L-serine at 338, O-phospho-L-serine at 343, N6-3,4-didehydroretinylidene-L-lysine at 296
  GRK1,4,7 = any of GRK4-1, GRK7, S-farn-GRK1
  p-MII:SAG = complex of p-S334,338,343-at-retinyl-RHO, SAG
References, PMID: 15946941, 18803695, 1387789, 8626439, 22658984, 11754336, 8812493, 3164688, 20430952
Follows, from another pathway: Rhodopsin activation
Next: step 3

3. SAG binds p-MII to form p-MII:SAG
Reaction: p-S334,338,343-at-retinyl-RHO [photoreceptor disc membrane] + SAG [cytosol] → p-MII:SAG [photoreceptor disc membrane]
Although phosphorylation of activated rhodopsin (MII) reduces transducin activation, complete deactivation occurs only after arrestin (S-antigen or SAG, Yamaki et al. 1988) binds to and sterically caps MII. SAG is capable of binding unphosphorylated MII, but with very low probability. Binding affinity increases greatly upon phosphorylation. Binding of SAG generally occurs after MII has been phosphorylated ~3 times, and binding prevents further phosphorylation. Interestingly, rods express a small amount of a splice variant of SAG, P44, but its function is not yet known. Defects in SAG cause Oguchi type 1 disease (CSNBO1; MIM:258100), a recessive form of congenital stationary night blindness characterized by impaired scotopic vision (Fuchs et al. 1995).
References, PMID: 7670478, 3164688
Next: step 4

4. at-retinyl is hydrolysed from p-MII:SAG to release atRAL
Reaction: p-MII:SAG [photoreceptor disc membrane] + H2O [cytosol] → p-RHO:SAG [photoreceptor disc membrane] + atRAL [photoreceptor disc membrane]
Eventually the Schiff base linkage between the all-trans-retinyl (at-retinyl) group and opsin is hydrolyzed, releasing all-trans-retinal (atRAL). atRAL repositions to an "exit" site within opsin and is reduced to all-trans-retinol (atROL) by retinol dehydrogenases RDH8 and RDH12 using NADPH as cofactor (see section on rod retinoid cycle), whereupon it exits the rod (Baumann & Bender 1973).
Where:
  p-RHO:SAG = complex of p-S334,338,343-RHO, SAG
  p-S334,338,343-RHO: with O-phospho-L-serine at 334, O-phospho-L-serine at 338, O-phospho-L-serine at 343
  atRAL = all-trans-retinal
References, PMID: 4772407
Next: step 5

5. p-MII:SAG dissociates to p-RHO and SAG
Reaction: p-RHO:SAG [photoreceptor disc membrane] → p-S334,338,343-RHO [photoreceptor disc membrane] + SAG [cytosol]
Loss of all-trans-retinal (atRAL) is followed by dissociation of arrestin (SAG) from p-RHO. RHO is then available for covalent binding to 11-cis-retinal (11cRAL), supplied by the retinal pigment epithelium, to regenerate rhodopsin. SAG is capable of binding weakly to rhodopsin, so the dissociation in some rhodopsins may occur after regeneration (Baumann & Bender 1973).
References, PMID: 4772407
Next: step 6
Leads on, in another pathway, to: ABCA4 mediates atRAL transport; atRAL(membrane) diffuses to atRAL(cytosol)

6. PP2A dephosphorylates p-RHO to RHO
Reaction: p-S334,338,343-RHO [photoreceptor disc membrane] + 3 H2O [cytosol] → RHO [photoreceptor disc membrane] + 3 Pi [cytosol]
Catalysed by: PPEF1:Mg2+ [cytosol], protein serine/threonine phosphatase activity (EC 3.1.3.16)
Activators (+): Ca2+ [cytosol]
Inhibitors (-): p-MII:SAG [photoreceptor disc membrane]
Protein phosphatase 2A removes the phosphates from phosphorylated rhodopsin (p MII) and phosphorylated opsin (p-RHO) (Fowles et al. 1989, Palczewski et al. 1989a,b). A Ca2+ dependent opsin phosphatase is also present (Kutuzov & Bennett 1996). Serine/threonine protein phosphatases with EF hands (PPEF1 and 2) that share homology with Drosophila retinal degeneration C (rdgC) are expressed in retina and may be responsible (Huang & Honkanen 1998), there is no evidence for a physiological role in dephosphorylating rhodopsin. Once dephosphorylated, RHO can once again bind the chromophore 11 cis retinal (11cRAL), in readiness for the next photon response. Arrestin (S-antigen or SAG, Yamaki et al. 1988) binds to and sterically caps MII, preventing PPEF1 from dephosphorylating it.
Where:
  PPEF1:Mg2+ = complex of Mg2+, PPEF1
References, PMID: 2550422, 2540796, 9430683, 8706659, 11713293, 3164688, 2558719
Leads on, in another pathway, to: 11-cis-retinal binds to rhodopsin

7. GUCA binds Ca2+ to form GUCA:Ca2+
Reaction: Ca2+ [cytosol] + GUCA [photoreceptor disc membrane] → GUCA:Ca2+ [photoreceptor disc membrane]
The activity of guanylyl cyclases is regulated by Ca2+-binding, guanylyl cyclase-activating proteins (GCAPs). This regulation is the most important negative feedback mechanism triggered by Ca2+ in light. There are three GCAPs in humans; GUCA1A (Subbaraya et al. 1994), GUCA1B (Surguchov et al. 1997) and GUCA1C (Haeseleer et al. 1999). In darkness, when intracellular Ca2+ is relatively high, GCAPs suppress guanylate cyclase activity. But the light-induced fall in Ca2+ prompts Ca2+ to dissociate from GCAPs and be replaced by Mg2+, allowing the GCAPs to stimulate guanylate cyclase activity by an order of magnitude. Different GCAPs have different affinities for Ca2+. Defects in GCAP1 give rise to cone dystrophy and Lebers congenital amaurosis (https://sph.uth.edu/retnet/).
Where:
  GUCA = any of GUCA1A, GUCA1B, GUCA1C
  GUCA:Ca2+ = any of GUCA1A:Ca2+, GUCA1B:Ca2+, GUCA1C:Ca2+
  GUCA1A:Ca2+ = complex of Ca2+, GUCA1A
  GUCA1B:Ca2+ = complex of Ca2+, GUCA1B
  GUCA1C:Ca2+ = complex of Ca2+, GUCA1C
References, PMID: 9119368, 10037746, 7983048

8. GUCYs converts GTP to cGMP
Reaction: GTP → cGMP + PPi
Location: cytosol
Catalysed by: GUCYs [photoreceptor disc membrane], guanylate cyclase activity (EC 4.6.1.2)
Activators (+): GUCA1B | GUCA1A
Inhibitors (-): GUCA:Ca2+ [photoreceptor disc membrane] | GCAP1:Ca2+ | GCAP2:Ca2+
The basal, "dark" levels of cGMP are restored as part of the recovery of light response by membrane guanylyl cyclases (GUCYs). Two variants, GUCY2D (Shyjan et al. 1992) and GUCY2F (Lowe et al. 1995), mediate the synthesis of cGMP from GTP. Unlike other membrane guanylyl cyclases, the rod types are not receptors for extracellular substances. Instead, GUCYs are regulated intracellularly by guanylyl cyclase activating proteins (GCAPs), this regulation being the most important negative feedback mechanism triggered by Ca2+ in light. There are three GCAPs in humans; GUCA1A, GUCA1B and GUCA1C (Subbaraya et al. 1994, Surguchov et al. 1997, Haeseleer et al. 1999). GCAPs are Ca2+ binding proteins. When Ca2+ concentration is high (in the "dark" condition), GCAPs bind Ca2+ and inhibit GUCYs. Conversely, when Ca2+ concentration is low (as in a light response), GCAPs release Ca2+ and bind Mg2+ in its place. With Mg2+ bound, GCAPs stimulate GUCY activity by an order of magnitude. This negative feedback operates rapidly to limit the amplitude and duration of the single photon response and to dampen the effects of spontaneous PDE activations. Mutations in GUCYD can give rise to Leber's congenital amaurosis or to cone-rod dystrophy (https://sph.uth.edu/retnet/).
Where:
  cGMP = 3',5'-cyclic GMP(1-)
  GUCYs = any of GUCY2D, GUCY2F
  GCAP1:Ca2+ = complex of 2 Ca2+, GUCA1A
  GCAP2:Ca2+ = complex of 2 Ca2+, GUCA1B
References, PMID: 9119368, 10037746, 7983048, 1356371, 7777544
Next: step 9

9. cGMP binds CNG channel to form cGMP:CNG channel
Reaction: CNG channel [plasma membrane] + cGMP [cytosol] → cGMP:CNG channel [plasma membrane]
Once cGMP concentration is restored to "dark" levels, it binds cooperatively to the cGMP-gated cation channel (CNG channel), inducing opening through a conformational change in the channel (open status designated as cGMP:CNG channel here) (Chen et al 1993, Dhallan et al. 1992).
Where:
  CNG channel = complex of CNGB1, 3 CNGA1
  cGMP:CNG channel = complex of CNG channel, cGMP
References, PMID: 1379636, 7682292

10. GNAT1-GTP hydrolyses its bound GTP to GDP
Reaction: GNAT1-GTP:PDE6 [photoreceptor disc membrane] + H2O [cytosol] → GNAT1-GDP [photoreceptor disc membrane] + Phosphodiesterase 6 [photoreceptor disc membrane] + Pi [cytosol]
Catalysed by: GNAT1-GTP:PDE6 [photoreceptor disc membrane], GTPase activity (active unit: GNAT1(2-350)) (EC 3.6.5.-)
Activators (+): RGS9-1:GNB5:RGS9BP [photoreceptor disc membrane]
Active Gt alpha (GNAT-GTP) can be inactivated by a slow, intrinsic GTPase activity that hydrolyses GTP to GDP. Once GNAT1 has GDP bound, it no longer binds to the gamma subunit of PDE6 (PDE6-gamma) that then resumes inhibition of the catalytic subunit of PDE6. The hydrolysis of GTP is accelerated by a GAP (GTPase accelerating protein) complex that consists of Regulator of G protein signaling 9 (RGS9-1, RGS9 isoform 3) (He et al. 1998, Zhang et al. 1999), Guanine nucleotide binding protein subunit beta 5, long form (GNB5) (Makino et al. 1999) and RGS9 anchoring protein (RGS9BP, aka R9AP) (Hu & Wensel 1998). The affinity of GNAT GTP for the GAP complex is relatively low, but is increased significantly by the presence of PDE-gamma. Shutoff of Gt is the rate-limiting step in the recovery of the single photon response of rods (Chen et al. 2000, Krispel et al. 2006). Persons with defective GAP experience bradyopsia or "slow vision" in which there are difficulties in adjusting to changes in brightness and to tracking moving objects (Michaelides et al. 2010, Nishiguchi et al. 2004).
Where:
  GNAT1-GTP:PDE6 = complex of Phosphodiesterase 6, GNAT1-GTP
  Phosphodiesterase 6 = complex of 2 PDE6G, PDE6A(2-860), PDE6B(1-851)
  GNAT1-GTP = complex of GTP, N-ACYL-GNAT1
  N-ACYL-GNAT1 = any of N-(C12:0)-GNAT1, N-(C14:1)-GNAT1, N-(C14:2)-GNAT1, N-(C14:0)-GNAT1
  N-(C12:0)-GNAT1: with modified glycine residue at 2
  N-(C14:1)-GNAT1: with N-(cis-delta 5)-tetradecaenoylglycine at 2
  N-(C14:2)-GNAT1: with N-(cis,cis-delta 5,delta 8)-tetradecadienoylglycine at 2
  N-(C14:0)-GNAT1: with N-myristoylglycine at 2
  GNAT1-GDP = complex of N-ACYL-GNAT1, GDP
  RGS9-1:GNB5:RGS9BP = complex of RGS9BP, GNB5-1, RGS9-1
References, PMID: 14702087, 10676965, 9459445, 10051575, 10564809, 12119397, 16908407, 19818506
Next: step 11

11. GNAT1-GDP binds to GNB1:GNGT1
Reaction: GNAT1-GDP + GNB1:GNGT1 → Gt-GDP
Location: photoreceptor disc membrane
Once transducin alpha subunit (GNAT1) is deactivated by hydrolysis of bound GTP to GDP, it reassociates with transducin beta:gamma subunits (GNB1:GNGT1) to form inactive transducin (Gt-GDP). A stoichiometric overabundance of GNB1:GNGT1 facilitates the reassociation event. The details for this event were revealed in bovine experiments (Clark et al. 2006, Fung et al. 1981).
Where:
  GNB1:GNGT1 = complex of GNB1, S-farn-GNGT1
  S-farn-GNGT1: with S-farnesyl-L-cysteine
  Gt-GDP = complex of GNAT1-GDP, GNB1:GNGT1
References, PMID: 6264430, 16895762
Leads on, in another pathway, to: MII catalyses GDP/GTP exchange on Gt

12. Calcium binds calmodulin
Reaction: 4 Ca2+ + CALM1 → CALM1:4xCa2+
Location: cytosol
Upon increase in calcium concentration, calmodulin (CaM) is activated by binding to four calcium ions (Crouch and Klee 1980).
Where:
  CALM1:4xCa2+ = complex of 4 Ca2+, CALM1
References, PMID: 7407067
Follows, from another pathway: Transport of Ca++ from platelet dense tubular system to cytoplasm; Calcium influx via CRAC; IP3R:I(1,4,5)P3 tetramer transports Ca2+ from ER lumen to cytosol; Calcium Influx via TRPC1; PIEZO1 trimer passively transports cations across the plasma membrane according to their electrochemical gradients; TRPV4 tetramer:CALM1:Ca2+ transports calcium ions (Ca2+) from the extracellular region to the cytosol
Leads on, in another pathway, to: Activation of Calcineurin; Calmodulin binds CAMK4; TRPV4 tetramer binds CALM1:Ca2+ (calmodulin:Ca2+); Calcineurin binds NFATC1,2,3; Activated calmodulin binds ADCY1,ADCY8; MYLK (MLCK) Active Calmodulin Binding; eNOS:Caveolin-1 complex binds to CaM; Calmodulin activates Cam-PDE 1; CaMKII binds activated calmodulin; GRK2 binds CALM1:4Ca2+; Activation of RasGRF; Inactive catalytic PP2B is activated by the binding of calmodulin

13. CALM1:Ca2+ binds CNG channel
Reaction: CNG channel [plasma membrane] + CALM1:4xCa2+ [cytosol] → CALM1:Ca2+:CNG channel [plasma membrane]
Activators (+): Ca2+ [cytosol]
As the channels reopen, rising Ca2+ levels result in binding of Ca2+ to calmodulin (CALM1). By targeting the beta subunit of the channel, CALM1:Ca2+ reduces the apparent affinity of the channel for cGMP (Chen et al. 1994, Hsu & Molday 1993, Hsu & Molday 1994).
Where:
  CALM1:Ca2+:CNG channel = complex of CNG channel, CALM1:4xCa2+
References, PMID: 7526403, 7678445, 7525588

14. METAP1/2 demethylates GNAT1
Reaction: GNAT1(1-350) → L-methionine + GNAT1 (Met removed)
Location: cytosol
Catalysed by: METAP1/2, aminopeptidase activity (EC 3.4.11.-)
All eukaryotic proteins synthesized in the cytosol are initiated by methionine (Met). For the maturation of many proteins, the removal of N-terminal Met is essential and is mediated by methionine-aminopeptidases (METAPs). In human, there are two forms, METAP1 and 2 (Arfin et al. 1995). These enzymes utilise 2 cobalt ions (Co2+) as cofactors (Addlagatta et al. 2005, Hu et al. 2006, Marino et al. 2007).
Where:
  L-methionine = L-methionine zwitterion
  METAP1/2 = any of METAP1:2Co2+, METAP2:2Co2+
  METAP1:2Co2+ = complex of METAP1, 2 Co2+
  Co2+ = cobalt atom
  METAP2:2Co2+ = complex of 2 Co2+, METAP2
References, PMID: 17636946, 17114291, 7644482, 16274222

15. NMT1/2 transfer MYS to GNAT1
Reaction: MYS-CoA [cytosol] + GNAT1 (Met removed) [cytosol] → N-(C14:0)-GNAT1 [photoreceptor disc membrane] + CoA-SH [cytosol]
Catalysed by: NMT1/2 [cytosol], glycylpeptide N-tetradecanoyltransferase activity (EC 2.3.1.97)
After removal of the N-terminal methionine (Met) residue, the enzymes glycylpeptide N-tetradecanoyltransferase 1 and 2 (NMT1 and 2) mediate the transfer of the myristoyl (MYS) group from myristoyl-CoA to the now N-terminal glycine (Gly) residue of transducin's alpha subunit (GNAT1) (Glover et al. 1997, Giang & Cravatt 1998). Myristoylation is thought to aid enzyme function and localization. Evidence from chicken experiments suggest non-myristoylated proteins do not bind to membranes (Kamps et al. 1986).
Where:
  MYS-CoA = myristoyl-CoA(4-)
  CoA-SH = coenzyme A(4-)
  NMT1/2 = any of NMT1, NMT2
References, PMID: 9353336, 9506952, 3006923

16. Unknown NAT N-acylates Gly in GNAT1
Reaction: GNAT1 (Met removed) [cytosol] + acyl-CoA [cytosol] → CoA-SH [cytosol] + N-acyl-GNAT1 [photoreceptor disc membrane]
Catalysed by: unknown N-acyltransferase [cytosol], glycine N-acyltransferase activity (EC 2.3.1.13)
After removal of the N-terminal methionine (Met) residue, an unknown N-acyltransferase, similar to the enzymes glycylpeptide N-tetradecanoyltransferase 1 and 2 (NMT1 and 2), mediates the transfer of acyl groups from acyl-CoA to the now N-terminal glycine (Gly) residue of transducin's alpha subunit (GNAT1). The fatty acyl groups transferred are lauroyl (C12:0) and unsaturated myristoyl groups (C14:2 and C14:1). Myristoylation is thought to aid enzyme function and localization. This human event is inferred from bovine experiments demonstrating this activity (Kokame et al 1992).
Where:
  acyl-CoA = any of C14:1-CoA, C14:2-CoA, lauroyl-CoA, MYS-CoA
  C14:1-CoA = (5Z)-tetradecenoyl-CoA
  C14:2-CoA = cis,cis-tetradeca-5,8-dienoyl-CoA
  N-acyl-GNAT1 = any of N-(C12:0)-GNAT1, N-(C14:1)-GNAT1, N-(C14:2)-GNAT1
References, PMID: 1436039

17. KAMKMT transfers 3xCH3 groups from 3xAdoMet to CALM1
Reaction: CALM1 + 3 SAM → Me3K116-CALM1 + 3 SAH
Location: cytosol
Catalysed by: CAMKMT, calmodulin-lysine N-methyltransferase activity (EC 2.1.1.60)
Calmodulin (CALM1) is a ubiquitous key mediator of Ca2+-dependent signalling and is subject to regulatory post-translational modifications which can affect protein-protein interactions. CALM1 is frequently trimethylated at Lys-116 which can influence changes in growth and development and its activator properties with target enzymes. The cytosolic enzyme calmodulin-lysine N-methyltransferase (CAMKMT) catalyses the transfer of 3 methyl groups from high energy donor S-adenosyl-L-methionine (AdoMet) to lysine residue 116 in CALM1, forming a trimethylated protein (triMe-K116-CALM1) (Magnani et al. 2010).
Where:
  SAM = S-adenosyl-L-methionine zwitterion
  Me3K116-CALM1: with N6,N6,N6-trimethyl-L-lysine at 116
  SAH = S-adenosyl-L-homocysteine zwitterion
References, PMID: 20975703

18. FNTA:FNTB transfers FARN to GNGT1
Reaction: GNGT1 [photoreceptor disc membrane] + FPP [cytosol] → S-farn-GNGT1 [photoreceptor disc membrane] + PPi [cytosol]
Catalysed by: FNTA:FNTB [cytosol], protein farnesyltransferase activity (EC 2.5.1.58)
Prenylation is the process of post-translational addition of hydrophobic groups to proteins and is thought to help anchor proteins to cellular membranes. Farnesylation is a type of prenylation, where a farnesyl group (donated from farnesyl diphosphate, FPP) is added to a cysteine residue on a protein. The enzyme mediating this transfer is farnesyltransferase (FNT). FNT is a heterodimer comprising an alpha subunit (common to another prenylating enzyme called geranylgeranyltransferase, GGT) and a unique beta subunit (Long et al. 2001, Bell et al. 2002, deSolms et al. 2003). This complex recognises the CAAX box (C is the cysteine, A is any aliphatic amino acid, and X determines which enzyme acts on the protein) at the C-terminus of the target protein, in this case, the gamma subunit of transducin (GNG1) (Omer at al. 1993).
Where:
  FPP = farnesyl diphosphate
  FNTA:FNTB = complex of FNTA(2-379), FNTB
References, PMID: 11687658, 12036349, 8494894, 12825937

19. PRKCA/Q phosphorylate RGS9-1:GN5B:RGS9BP
Reaction: RGS9-1:GNB5:RGS9BP [photoreceptor disc membrane] + ATP [cytosol] → ADP [cytosol] + p-S478-RGS9-1:GNB5:RGS9BP [photoreceptor disc membrane]
Catalysed by: PRKCA/Q [photoreceptor disc membrane], calcium,diacylglycerol-dependent serine/threonine kinase activity (EC 2.7.11.13)
In bovine experiments, phosphorylation of RGS9-1 (at Ser475, human site predicted to be at Ser478) by protein kinase C (PRKC, specifically the isozymes PRKCalpha and PRKCtheta) significantly decreased the affinity of RGS9-1 for its membrane anchor protein and GAP enhancer RGS9-1 anchor protein (R9S9BP). This represents a potential mechanism for feedback control of the photoresponse recovery in both rods and cones (Sokal et al. 2003, Balasubramanian et al. 2001, Hu et al. 2001).
Where:
  p-S478-RGS9-1:GNB5:RGS9BP = complex of RGS9BP, GNB5-1, p-S478-RGS9 isoform 3
  p-S478-RGS9 isoform 3: with O-phospho-L-serine at 475
  PRKCA/Q = any of PRKCA, PRKCQ
References, PMID: 11292825, 12499365, 11601986

Members (33): CALM1, CAMKMT, CNGA1, CNGB1, FNTA, FNTB, GNAT1, GNB1, GNB5, GNGT1, GRK1, GRK4, GRK7, GUCA1A, GUCA1B, GUCA1C, GUCY2D, GUCY2F, METAP1, METAP2, NMT1, NMT2, PDE6A, PDE6B, PDE6G, PPEF1, PRKCA, PRKCQ, RCVRN, RGS9, RGS9BP, RHO, SAG

Name of the pathway: Inactivation, recovery and regulation of the phototransduction cascade
Reactome R-HSA-2514859; GO: regulation of opsin-mediated signaling pathway (GO:0022400)

Parent pathway: The phototransduction cascade

To terminate the single photon response and restore the system to its basal state, the three activated intermediates in phototransduction, rhodopsin (MII), transducin alpha subunit with GTP bound (GNAT1-GTP) and phosphodiesterase 6 (PDE6) all need to be efficiently deactivated. In addition, the cGMP concentrations must be restored to support reopening of the CNG channels. This section describes the inactivation and recovery events of the activated intermediates involved in phototransduction (Burns & Pugh 2010, Korenbrot 2012).
References, PMID: 22658984, 20430952